The Merozoite Surface Protein (MSP) Family (TC 9.B.399)
=======================================================

Transporter Classification Database family. Class 9: Incompletely Characterized Transport Systems; subclass 9.B: Putative transport proteins.

The Merozoite Surface Protein (MSP) Family Members of the MSP family are present in Plasmodium falciparum. Some members of this family (MSP4 and MSP5) arose by gene duplication, They are encoded within a gene cluster arranged in the order msp4, msp5, msp2 and asl genes where Asl is an adenylosuccinate lyase (ASL), an enzyme involved in purine biosynthesis and salvage (Polson et al. 2005). Msp4 and Msp5 (both of 272 aas) have two TMSs, N- and C-terminal.